Pathway figure: Putative cone-specific retinoid (visual) cycle
Paper: Chemistry of the Retinoid (Visual) Cycle. Philip D. Kiser, et al. Chem Rev. 2014 Jan 8;114(1):194-232. PMC3858459, F16
Text mining of the figure suggests these Homo sapiens genes: DECR1, RLBP1, DEGS1, DGAT1, DGAT2, AWAT2

Caption: Putative cone-specific retinoid (visual) cycle. This metabolic pathway is postulated to involve enzymes located in cone photoreceptor and Müller glial cells. The proposed direct isomerization of all-trans-retinol into 11-cis-retinol is a key difference between this pathway and the canonical retinoid cycle.
